Reaction catalysed:
- L-tryptophan + O2 = indole-3-acetamide + CO2 + H2O
Rhea reactions: L-tryptophan + O2 = indole-3-acetamide + CO2 + H2O (RHEA:16165)
Cofactors recorded on its proteins: FMN (7)
Pathways recorded on its proteins:
- Plant hormone metabolism; auxin biosynthesis (7)

Swiss-Prot proteins (7 in 7 organisms):
- Agrobacterium tumefaciens: tms1 (P0A3V3)
- Agrobacterium tumefaciens (strain Ach5): tms1 (P0A3V2)
- Gillisella ampelina (strain ATCC BAA-846 / DSM 112012 / S4) (Agrobacterium vitis): iaaM (Q04564)
- Gillisella vitis (Agrobacterium vitis): iaaM (P25017)
- Pantoea agglomerans pv. gypsophilae (Erwinia herbicola): iaaM (Q47861)
- Pseudomonas savastanoi (Pseudomonas syringae pv. savastanoi): iaaM (P06617)
- Rhizobium rhizogenes (Agrobacterium rhizogenes): aux1 (Q09109)

This is EC 1.13.12.3, tryptophan 2-monooxygenase.
Class: Oxidoreductases (EC 1.-.-.-) > Acting on single donors with incorporation of molecular oxygen (oxygenases). The oxygen incorporated need not be derived from O2 (EC 1.13.-.-) > With incorporation of one atom of oxygen (internal monooxygenases or internal mixed function oxidases) (EC 1.13.12.-)
